# UPF2 (UPF2 regulator of nonsense mediated mRNA decay)

Organism: Homo sapiens
Source: OmniPath curated transcription factor targets

Targets, with the resources that list them (1):
- UPF1 (UPF1 RNA helicase and ATPase): TRRUST; PMID 19095803
